Possible mechanism for endocannabinoid-mediated control of nociception
Supraspinal modulation of pain by cannabinoids: the role of GABA and glutamate. K Rea, et al. Br J Pharmacol. 2007 Nov;152(5):633-648. PMC2190023, Figure 3

Possible mechanism for endocannabinoid-mediated control of nociception. (A) Diagrammatical representation of some of the interactions between various brain regions of the descending pain pathway. The PAG receives critical input from various cortical areas as well as from the hypothalamus and amygdala. The net input of afferent neurons to the PAG determines the firing of the various PAG cell types. (B) Two possible outcomes of this net input. In resting conditions (no pain) the sum effect on the input of ON and OFF cells to the dorsal horn is neutral. Painful stimuli are proposed to selectively activate pathway (b), where these excitatory neurons from pathways upstream of the PAG project onto inhibitory projection neurons (possibly GABAergic) as well as inhibitory GABAergic interneurons. This activation of inhibitory interneurons in the PAG prevents firing of excitatory projection neurons (possibly glutamate) and negatively impacts on OFF cells in the RVM. Simultaneously, GABAergic projection neurons from the PAG synapse on GABAergic interneurons in the RVM and disinhibit their suppression of firing of ON neurons to result in nociception. The mediation of antinociception is achieved through pathway (a), when excitatory neurons from pathways upstream of the PAG activate excitatory neurons in the PAG. These excitatory neurons in turn activate the firing of OFF cells, and inhibit the firing of ON cells through GABAergic interneurons. It is also proposed that the activity of OFF cells negatively impacts on the firing of ON cells through an inhibitory mechanism and possibly impacts on OFF-cell duration (represented by an asterix). (C) The circled section of (B), illustrates the possible mechanism behind cannabinoid-mediated antinociception. The activation of various receptor subtypes leads to an increase in intracellular calcium by various pathways. This increase in calcium concentration initiates endocannabinoid synthesis and release. The released endocannabinoids can then prevent the presynaptic release of neurotransmitters possibly by inhibiting calcium influx or vesicular release of neurotransmitters. See abbreviations list.
